Legionaminic Acid Biosynthesis

Functional roles, each with the reactions it catalyses.

UDP-N-acetylglucosamine 2-epimerase (EC 5.1.3.14)
  H2O + UDP-N-acetylglucosamine => UDP + H+ + N-Acetyl-D-mannosamine (rxn00292)
  UDP-N-acetylglucosamine <=> UDP-N-acetyl-D-mannosamine (rxn00297)

Class: Cell Wall and Capsule > Capsular and extracellular polysacchrides